# PSMB6
Organism: Homo sapiens
Identifier: P28072
Protein name: Proteasome subunit beta type-6

Regulation collected from pathway and interaction resources:
- PLK1 (Serine/threonine-protein kinase PLK1) acts on PSMB6 [HPRD, PhosphoPoint; PMID 11205743]
- Signalling regulators without a cited paper, each inhibits PSMB6: SNCA [Wang]
- Signalling regulators without a cited paper, each activates PSMB6: UBB [Cui2007, Wang]
- FOXO1 (Forkhead box protein O1) induces transcription of PSMB6 [TFactS; PMID 16492665]
- HIF1A (Hypoxia-inducible factor 1-alpha) regulates transcription of PSMB6 [HTRIdb; PMID 19828020]
- Small molecules without a cited paper, each acts on PSMB6: 11556711, 25183872, 387447 [CancerDrugsDB]
- Binding partners, no direction known: EZH2 [HPRD, SPIKE; PMID 16169070]; POMP [HINT, HPRD, IntAct, Lit-BM-17, SPIKE, Wang; PMID 14733938, 17948026, 35271311, 38600324]; PSMA1 [HINT, Macrophage, Wang; PMID 25599644, 33961781, 9419215]; PSMA2 [HINT, Macrophage, SPIKE, Wang; PMID 12376572, 15887188, 33961781, 35271311, 9419215, 17145710]; PSMA3 [HINT, Macrophage, SPIKE, Wang; PMID 25599644, 26133119, 27342858, 27428775, 27493187, 27791164, 28292943, 28541292, 29636472, 30479383, 31292253, 31473102, 32134919, 32783951, 34548400, 34702852, 34711951, 35264557, 35477760, 35858375, 38097652, 38600324, 9419215, 16713569]; PSMA4 [Macrophage, Wang; PMID 9419215]; PSMA5 [HINT, Macrophage, Wang; PMID 25599644, 33961781, 35271311, 9419215]; PSMA6 [HINT, Lit-BM-17, Macrophage, Wang; PMID 17948026, 25599644, 26133119, 27342858, 27428775, 27493187, 27791164, 28292943, 28541292, 29636472, 30479383, 31292253, 31473102, 32134919, 32783951, 34548400, 34702852, 34711951, 35264557, 35477760, 35858375, 38097652, 38600324, 9419215]; PSMA7 [HINT, Macrophage, Wang; PMID 17948026, 33961781, 35271311, 9419215]; PSMB1 [HINT, Macrophage, Wang; PMID 33961781, 35271311, 38600324, 9419215]; PSMB10 [Macrophage, Wang; PMID 9419215]; PSMB2 [HINT, Macrophage, Wang; PMID 33961781, 35858375, 9419215]; PSMB3 [HINT, Macrophage, Wang; PMID 17948026, 33961781, 9419215]; PSMB4 [HINT, Macrophage, Wang; PMID 25599644, 26133119, 27342858, 27428775, 27493187, 27791164, 28292943, 28541292, 29636472, 30479383, 31292253, 31473102, 32134919, 32783951, 33961781, 34548400, 34702852, 34711951, 35264557, 35477760, 35858375, 38097652, 38600324, 9419215]; PSMB5 [HINT, Lit-BM-17, Macrophage, Wang; PMID 17948026, 25599644, 38600324, 11745344, 9419215]; PSMB7 [HINT, HPRD, IntAct, Lit-BM-17, Macrophage, SPIKE, Wang; PMID 14733938, 17948026, 25599644, 26133119, 27342858, 27428775, 27493187, 27791164, 28292943, 28541292, 29636472, 30479383, 31292253, 31473102, 32134919, 32783951, 33961781, 34548400, 34702852, 34711951, 35264557, 35477760, 35858375, 38097652, 38600324, 11745344, 26186194, 9419215, 17145710]; PSMB8 [HINT, Lit-BM-17, Macrophage, Wang; PMID 17948026, 33961781, 11745344, 9419215]; PSMB9 [Macrophage, Wang; PMID 9419215]; PSMC1 [Macrophage, Wang; PMID 15653075, 9620878, 9741626]; PSMC2 [Macrophage, Wang; PMID 15653075, 9620878, 9741626]; PSMC3 [Macrophage, Wang; PMID 15653075, 9620878, 9741626]; PSMC4 [Macrophage, Wang; PMID 15653075, 9620878, 9741626]; PSMC5 [Macrophage, Wang; PMID 15653075, 9620878, 9741626]; PSMC6 [Macrophage, Wang; PMID 15653075, 9620878, 9741626]; PSMD1 [Macrophage, Wang; PMID 15653075, 9620878, 9741626]; PSMD11 [Macrophage, Wang; PMID 15653075, 9620878, 9741626]; PSMD13 [Macrophage, Wang; PMID 15653075, 9620878, 9741626]; PSMD2 [Macrophage, Wang; PMID 15653075, 9620878, 9741626]; PSMD3 [Macrophage, Wang; PMID 15653075, 9620878, 9741626]; PSMD4 [Macrophage, Wang; PMID 15653075, 9620878, 9741626]
- Binding partners, no direction known: PSMD5 [Macrophage, Wang; PMID 15653075, 9620878, 9741626]; PSMD6 [Macrophage, Wang; PMID 15653075, 9620878, 9741626]; PSMD7 [Macrophage, Wang; PMID 15653075, 9620878, 9741626]; PSMD8 [Macrophage, Wang; PMID 15653075, 9620878, 9741626]; PSME1 [Macrophage, Wang; PMID 15653075]; PSME2 [Macrophage, Wang; PMID 15653075]; UCHL5 [HINT, Wang; PMID 18922472, 19615732, 35271311]

Intercellular roles and location: intracellular, receptor